ent-cassa-12,15-diene-3alpha-ol-11-keto (cpd28865) in ModelSEED biochemistry

formula C20H30O2, charge 0, mass 302.456

Synonyms: ent-cassadiene-3alpha-ol-11-keto

Formed in:
- ent-cassa-12,15-diene-3alpha-ol <=> ent-cassa-12,15-diene-3alpha-ol-11-keto (rxn28860)
Consumed in:
- ent-cassa-12,15-diene-3alpha-ol-11-keto <=> ent-cassa-12,15-diene-2,3alpha-ol-11-keto (rxn28859)
- ent-cassa-12,15-diene-3alpha-ol-11-keto <=> phytocassane C (rxn28864)